Curated chemical-gene interactions, Comparative Toxicogenomics Database (part 5 of 7)
Organism: Rattus norvegicus

- [Streptozocin co-treated with the compound] affects cholesterol metabolic process, in Plasma (PMID 34656705)
- [Streptozocin co-treated with the compound] affects cholesterol metabolic process, in Hypothalamus (PMID 34656705)
- [Streptozocin co-treated with the compound] affects cholesterol metabolic process, in Ovary (PMID 34656705)
- [[Streptozocin co-treated with the compound] affects cholesterol metabolic process] which results in increased abundance of Cholesterol, in Plasma (PMID 34656705)
- [[Streptozocin co-treated with the compound] affects cholesterol metabolic process] which results in increased abundance of Cholesterol, in Hypothalamus (PMID 34656705)
- [[Streptozocin co-treated with the compound] affects cholesterol metabolic process] which results in increased abundance of Cholesterol, in Ovary (PMID 34656705)
- TNF protein affects the reaction [[the compound affects cholesterol metabolic process] which results in decreased abundance of Cholesterol, HDL], in Serum (PMID 33118400)
- TNF protein affects the reaction [[the compound affects cholesterol metabolic process] which results in increased abundance of Cholesterol, LDL], in Serum (PMID 33118400)
- Atorvastatin inhibits the reaction [[the compound co-treated with Dietary Fats] results in increased collagen fibril organization], in Kidney (PMID 32259528)
- Atorvastatin promotes the reaction [dapagliflozin inhibits the reaction [[Dietary Fats co-treated with the compound] results in increased collagen fibril organization]], in Kidney (PMID 34939712)
- bisphenol A diglycidyl ether inhibits the reaction [caryophyllene inhibits the reaction [[Dietary Fats co-treated with the compound] results in increased collagen fibril organization]], in Aorta (PMID 30343038)
- caryophyllene inhibits the reaction [[Dietary Fats co-treated with the compound] results in increased collagen fibril organization], in Aorta (PMID 30343038)
- [dapagliflozin co-treated with Atorvastatin] inhibits the reaction [[the compound co-treated with Dietary Fats] results in increased collagen fibril organization], in Kidney (PMID 32259528)
- dapagliflozin inhibits the reaction [[Dietary Fats co-treated with the compound] results in increased collagen fibril organization], in Kidney (PMID 34939712)
- dapagliflozin inhibits the reaction [[the compound co-treated with Dietary Fats] results in increased collagen fibril organization], in Kidney (PMID 32259528)
- [Dietary Fats co-treated with the compound] results in increased collagen fibril organization, in Aorta (PMID 30343038)
- [Dietary Fats co-treated with the compound] results in increased collagen fibril organization, in Kidney (PMID 34939712)
- [the compound co-treated with Dietary Fats] results in increased collagen fibril organization, in Kidney (PMID 32259528)
- iodopravadoline inhibits the reaction [caryophyllene inhibits the reaction [[Dietary Fats co-treated with the compound] results in increased collagen fibril organization]], in Aorta (PMID 30343038)
- Pioglitazone inhibits the reaction [[Dietary Fats co-treated with the compound] results in increased collagen fibril organization], in Aorta (PMID 30343038)
- [Atorvastatin co-treated with dapagliflozin] inhibits the reaction [[[the compound co-treated with Dietary Fats] affects creatinine metabolic process] which results in increased abundance of Creatinine], in Serum (PMID 32259528)
- [dapagliflozin co-treated with Atorvastatin] inhibits the reaction [[[Dietary Fats co-treated with the compound] affects creatinine metabolic process] which results in increased abundance of Creatinine], in Serum (PMID 34939712)
- dapagliflozin inhibits the reaction [[[Dietary Fats co-treated with the compound] affects creatinine metabolic process] which results in increased abundance of Creatinine], in Serum (PMID 34939712)
- dapagliflozin inhibits the reaction [[[the compound co-treated with Dietary Fats] affects creatinine metabolic process] which results in increased abundance of Creatinine], in Serum (PMID 32259528)
- dapagliflozin inhibits the reaction [[Streptozocin co-treated with the compound] results in decreased creatinine metabolic process], in Blood (PMID 30551545)
- dapagliflozin inhibits the reaction [[[Streptozocin co-treated with the compound] results in decreased creatinine metabolic process] which results in increased abundance of Creatinine], in Blood (PMID 30551545)
- [Dietary Fats co-treated with the compound] affects creatinine metabolic process, in Serum (PMID 34939712)
- [[Dietary Fats co-treated with the compound] affects creatinine metabolic process] which results in increased abundance of Creatinine, in Serum (PMID 34939712)
- [the compound co-treated with Dietary Fats] affects creatinine metabolic process, in Serum (PMID 32259528)
- [[the compound co-treated with Dietary Fats] affects creatinine metabolic process] which results in increased abundance of Creatinine, in Serum (PMID 32259528)
- the compound results in decreased creatinine metabolic process, in Plasma (PMID 31233715)
- [the compound results in decreased creatinine metabolic process] which results in increased abundance of Creatinine, in Plasma (PMID 31233715)
- Glutamine inhibits the reaction [the compound results in decreased creatinine metabolic process], in Plasma (PMID 31233715)
- Glutamine inhibits the reaction [[the compound results in decreased creatinine metabolic process] which results in increased abundance of Creatinine], in Plasma (PMID 31233715)
- Metformin inhibits the reaction [[Streptozocin co-treated with the compound] results in decreased creatinine metabolic process], in Blood (PMID 30551545)
- Metformin inhibits the reaction [[[Streptozocin co-treated with the compound] results in decreased creatinine metabolic process] which results in increased abundance of Creatinine], in Blood (PMID 30551545)
- [Streptozocin co-treated with the compound] results in decreased creatinine metabolic process, in Blood (PMID 30551545)
- [[Streptozocin co-treated with the compound] results in decreased creatinine metabolic process] which results in increased abundance of Creatinine, in Blood (PMID 30551545)
- [Dietary Fats co-treated with the compound] results in increased detection of oxidative stress, in Liver (PMID 26327248)
- [Dietary Fats co-treated with the compound] results in increased detection of oxidative stress, in Kidney (PMID 26327248)
- the compound results in increased detection of oxidative stress (PMID 26713546)
- APLN protein modified form inhibits the reaction [the compound results in increased DNA modification], in Serum (PMID 30710622)
- APLN protein modified form inhibits the reaction [[the compound results in increased DNA modification] which results in increased abundance of 8-Hydroxy-2'-Deoxyguanosine], in Serum (PMID 30710622)
- the compound results in increased DNA modification, in Serum (PMID 30710622)
- [the compound results in increased DNA modification] which results in increased abundance of 8-Hydroxy-2'-Deoxyguanosine, in Serum (PMID 30710622)
- [bisphenol A co-treated with the compound] affects drinking behavior (PMID 31661889)
- the compound affects drinking behavior (PMID 31661889)
- Acetates inhibits the reaction [[[Streptozocin co-treated with the compound] affects estrogen metabolic process] which results in decreased abundance of Estradiol], in Plasma (PMID 34656705)
- [Streptozocin co-treated with the compound] affects estrogen metabolic process, in Plasma (PMID 34656705)
- [[Streptozocin co-treated with the compound] affects estrogen metabolic process] which results in decreased abundance of Estradiol, in Plasma (PMID 34656705)
- [[Dietary Fats co-treated with the compound] affects fatty acid metabolic process] which results in increased abundance of Fatty Acids, Nonesterified, in Serum (PMID 32547146)
- kukoamine B inhibits the reaction [[[Dietary Fats co-treated with the compound] affects fatty acid metabolic process] which results in increased abundance of Fatty Acids, Nonesterified], in Serum (PMID 32547146)
- [Streptozocin results in increased fructose biosynthetic process] which results in increased abundance of the compound, in Sciatic Nerve (PMID 15298348)
- [Uric Acid results in increased fructose biosynthetic process] which results in increased abundance of the compound, in Liver (PMID 30651350)
- Clomipramine inhibits the reaction [[the compound results in increased gluconeogenesis] which results in increased abundance of Glucose], in Liver (PMID 37217012)
- the compound results in increased gluconeogenesis, in Liver (PMID 37217012)
- [the compound results in increased gluconeogenesis] which results in increased abundance of Glucose, in Liver (PMID 37217012)
- [[the compound co-treated with Streptozocin] results in increased regulation of glucose-6-phosphatase activity] which results in increased glucose-6-phosphatase activity, in Testis (PMID 33823243)
- Metformin inhibits the reaction [[[the compound co-treated with Streptozocin] results in increased regulation of glucose-6-phosphatase activity] which results in increased glucose-6-phosphatase activity], in Testis (PMID 33823243)
- vanillin inhibits the reaction [[[the compound co-treated with Streptozocin] results in increased regulation of glucose-6-phosphatase activity] which results in increased glucose-6-phosphatase activity], in Testis (PMID 33823243)
- Carnitine inhibits the reaction [[Dietary Fats co-treated with the compound] results in decreased glucose homeostasis], in Blood (PMID 30256492)
- Carnitine inhibits the reaction [[[Dietary Fats co-treated with the compound] results in decreased glucose homeostasis] which results in increased abundance of Blood Glucose], in Blood (PMID 30256492)
- dapagliflozin inhibits the reaction [[Streptozocin co-treated with the compound] results in decreased glucose homeostasis], in Blood (PMID 30551545)
- dapagliflozin inhibits the reaction [[[Streptozocin co-treated with the compound] results in decreased glucose homeostasis] which results in increased abundance of Blood Glucose], in Blood (PMID 30551545)
- dapagliflozin promotes the reaction [Metformin inhibits the reaction [[Streptozocin co-treated with the compound] results in decreased glucose homeostasis]], in Blood (PMID 30551545)
- dapagliflozin promotes the reaction [Metformin inhibits the reaction [[[Streptozocin co-treated with the compound] results in decreased glucose homeostasis] which results in increased abundance of Blood Glucose]], in Blood (PMID 30551545)
- [Dietary Fats co-treated with the compound] results in decreased glucose homeostasis, in Blood (PMID 30256492)
- [[Dietary Fats co-treated with the compound] results in decreased glucose homeostasis] which results in increased abundance of Blood Glucose, in Blood (PMID 30256492)
- Fatty Acids, Omega-3 inhibits the reaction [[Dietary Fats co-treated with the compound] results in decreased glucose homeostasis], in Blood (PMID 30256492)
- Fatty Acids, Omega-3 inhibits the reaction [[[Dietary Fats co-treated with the compound] results in decreased glucose homeostasis] which results in increased abundance of Blood Glucose], in Blood (PMID 30256492)
- the compound results in decreased glucose homeostasis, in Serum (PMID 26973390)
- [the compound results in decreased glucose homeostasis] which results in increased abundance of Blood Glucose, in Serum (PMID 26973390)
- Metformin inhibits the reaction [[Dietary Fats co-treated with the compound] results in decreased glucose homeostasis], in Blood (PMID 30256492)
- Metformin inhibits the reaction [[[Dietary Fats co-treated with the compound] results in decreased glucose homeostasis] which results in increased abundance of Blood Glucose], in Blood (PMID 30256492)
- Metformin inhibits the reaction [[Streptozocin co-treated with the compound] results in decreased glucose homeostasis], in Blood (PMID 30551545)
- Metformin inhibits the reaction [[[Streptozocin co-treated with the compound] results in decreased glucose homeostasis] which results in increased abundance of Blood Glucose], in Blood (PMID 30551545)
- [Streptozocin co-treated with the compound] results in decreased glucose homeostasis, in Blood (PMID 30551545)
- [[Streptozocin co-treated with the compound] results in decreased glucose homeostasis] which results in increased abundance of Blood Glucose, in Blood (PMID 30551545)
- Betaine inhibits the reaction [the compound results in decreased glutathione biosynthetic process], in Heart (PMID 25559852)
- caryophyllene inhibits the reaction [[Dietary Fats co-treated with the compound] results in decreased glutathione biosynthetic process], in Aorta (PMID 30343038)
- [Dietary Fats co-treated with the compound] results in decreased glutathione biosynthetic process, in Liver (PMID 26327248)
- [Dietary Fats co-treated with the compound] results in decreased glutathione biosynthetic process, in Kidney (PMID 26327248)
- [Dietary Fats co-treated with the compound] results in decreased glutathione biosynthetic process, in Aorta (PMID 30343038)
- the compound results in decreased glutathione biosynthetic process, in Blood (PMID 25882089)
- the compound results in decreased glutathione biosynthetic process, in Heart (PMID 25559852)
- iodopravadoline inhibits the reaction [caryophyllene inhibits the reaction [[Dietary Fats co-treated with the compound] results in decreased glutathione biosynthetic process]], in Aorta (PMID 30343038)
- Pioglitazone inhibits the reaction [[Dietary Fats co-treated with the compound] results in decreased glutathione biosynthetic process], in Aorta (PMID 30343038)
- [Propylthiouracil co-treated with the compound] results in decreased glutathione biosynthetic process, in Blood (PMID 25882089)
- the compound inhibits the reaction [Risperidone results in increased glutathione catabolic process], in Hepatocytes (PMID 27387968)
- Acetates inhibits the reaction [[[Streptozocin co-treated with the compound] affects glutathione metabolic process] which results in decreased abundance of Glutathione], in Plasma (PMID 34656705)
- Acetates inhibits the reaction [[[Streptozocin co-treated with the compound] affects glutathione metabolic process] which results in decreased abundance of Glutathione], in Hypothalamus (PMID 34656705)
- Acetates inhibits the reaction [[[Streptozocin co-treated with the compound] affects glutathione metabolic process] which results in decreased abundance of Glutathione], in Pituitary Gland (PMID 34656705)
- Acetates inhibits the reaction [[[Streptozocin co-treated with the compound] affects glutathione metabolic process] which results in decreased abundance of Glutathione], in Ovary (PMID 34656705)
- Ascorbic Acid inhibits the reaction [the compound results in increased glutathione metabolic process], in Jejunum (PMID 31005848)
- Ascorbic Acid inhibits the reaction [[the compound results in increased glutathione metabolic process] which results in increased abundance of Glutathione Disulfide], in Jejunum (PMID 31005848)
- dapagliflozin inhibits the reaction [[Streptozocin co-treated with the compound] results in increased glutathione metabolic process], in Kidney (PMID 30551545)
- dapagliflozin inhibits the reaction [[[Streptozocin co-treated with the compound] results in increased glutathione metabolic process] which results in decreased abundance of Glutathione], in Kidney (PMID 30551545)
- [the compound co-treated with Streptozocin] results in increased glutathione metabolic process, in Testis (PMID 33823243)
- [[the compound co-treated with Streptozocin] results in increased glutathione metabolic process] which results in decreased abundance of Glutathione, in Testis (PMID 33823243)
- the compound results in increased glutathione metabolic process, in Jejunum (PMID 31005848)
- the compound results in increased glutathione metabolic process, in Kidney (PMID 31233715)
- [the compound results in increased glutathione metabolic process] which results in decreased abundance of Glutathione, in Kidney (PMID 31233715)
- [the compound results in increased glutathione metabolic process] which results in increased abundance of Glutathione Disulfide, in Jejunum (PMID 31005848)
- geraniol inhibits the reaction [the compound results in increased glutathione metabolic process], in Jejunum (PMID 31005848)
- geraniol inhibits the reaction [[the compound results in increased glutathione metabolic process] which results in increased abundance of Glutathione Disulfide], in Jejunum (PMID 31005848)
- Glutamine inhibits the reaction [the compound results in increased glutathione metabolic process], in Kidney (PMID 31233715)
- Glutamine inhibits the reaction [[the compound results in increased glutathione metabolic process] which results in decreased abundance of Glutathione], in Kidney (PMID 31233715)
- Metformin inhibits the reaction [[the compound co-treated with Streptozocin] results in increased glutathione metabolic process], in Testis (PMID 33823243)
- Metformin inhibits the reaction [[[the compound co-treated with Streptozocin] results in increased glutathione metabolic process] which results in decreased abundance of Glutathione], in Testis (PMID 33823243)
- Metformin inhibits the reaction [[Streptozocin co-treated with the compound] results in increased glutathione metabolic process], in Kidney (PMID 30551545)
- Metformin inhibits the reaction [[[Streptozocin co-treated with the compound] results in increased glutathione metabolic process] which results in decreased abundance of Glutathione], in Kidney (PMID 30551545)
- [Streptozocin co-treated with the compound] affects glutathione metabolic process, in Plasma (PMID 34656705)
- [Streptozocin co-treated with the compound] affects glutathione metabolic process, in Hypothalamus (PMID 34656705)
- [Streptozocin co-treated with the compound] affects glutathione metabolic process, in Pituitary Gland (PMID 34656705)
- [Streptozocin co-treated with the compound] affects glutathione metabolic process, in Ovary (PMID 34656705)
- [[Streptozocin co-treated with the compound] affects glutathione metabolic process] which results in decreased abundance of Glutathione, in Plasma (PMID 34656705)
- [[Streptozocin co-treated with the compound] affects glutathione metabolic process] which results in decreased abundance of Glutathione, in Hypothalamus (PMID 34656705)
- [[Streptozocin co-treated with the compound] affects glutathione metabolic process] which results in decreased abundance of Glutathione, in Pituitary Gland (PMID 34656705)
- [[Streptozocin co-treated with the compound] affects glutathione metabolic process] which results in decreased abundance of Glutathione, in Ovary (PMID 34656705)
- [Streptozocin co-treated with the compound] results in increased glutathione metabolic process, in Kidney (PMID 30551545)
- [[Streptozocin co-treated with the compound] results in increased glutathione metabolic process] which results in decreased abundance of Glutathione, in Kidney (PMID 30551545)
- vanillin inhibits the reaction [[the compound co-treated with Streptozocin] results in increased glutathione metabolic process], in Testis (PMID 33823243)
- vanillin inhibits the reaction [[[the compound co-treated with Streptozocin] results in increased glutathione metabolic process] which results in decreased abundance of Glutathione], in Testis (PMID 33823243)
- Betaine inhibits the reaction [the compound results in decreased glutathione peroxidase activity], in Heart (PMID 25559852)
- the compound results in decreased glutathione peroxidase activity, in Erythrocytes (PMID 25882089)
- the compound results in decreased glutathione peroxidase activity, in Heart (PMID 25559852)
- [Propylthiouracil co-treated with the compound] results in decreased glutathione peroxidase activity, in Erythrocytes (PMID 25882089)
- [the compound co-treated with Streptozocin] results in increased glycogen metabolic process, in Testis (PMID 33823243)
- [[the compound co-treated with Streptozocin] results in increased glycogen metabolic process] which results in decreased abundance of Glycogen, in Testis (PMID 33823243)
- Metformin inhibits the reaction [[the compound co-treated with Streptozocin] results in increased glycogen metabolic process], in Testis (PMID 33823243)
- Metformin inhibits the reaction [[[the compound co-treated with Streptozocin] results in increased glycogen metabolic process] which results in decreased abundance of Glycogen], in Testis (PMID 33823243)
- vanillin inhibits the reaction [[the compound co-treated with Streptozocin] results in increased glycogen metabolic process], in Testis (PMID 33823243)
- vanillin inhibits the reaction [[[the compound co-treated with Streptozocin] results in increased glycogen metabolic process] which results in decreased abundance of Glycogen], in Testis (PMID 33823243)
- [[the compound co-treated with Streptozocin] results in increased positive regulation of transferase activity] which results in increased glycogen phosphorylase activity, in Testis (PMID 33823243)
- Metformin inhibits the reaction [[[the compound co-treated with Streptozocin] results in increased positive regulation of transferase activity] which results in increased glycogen phosphorylase activity], in Testis (PMID 33823243)
- vanillin inhibits the reaction [[[the compound co-treated with Streptozocin] results in increased positive regulation of transferase activity] which results in increased glycogen phosphorylase activity], in Testis (PMID 33823243)
- [the compound co-treated with Dietary Fats] results in increased inflammatory response, in Kidney (PMID 32259528)
- Acetates inhibits the reaction [[Streptozocin co-treated with the compound] results in increased lactate dehydrogenase activity], in Plasma (PMID 34656705)
- [Streptozocin co-treated with the compound] results in increased lactate dehydrogenase activity, in Plasma (PMID 34656705)
- Acetates inhibits the reaction [[[Streptozocin co-treated with the compound] affects lactate metabolic process] which results in increased abundance of Lactic Acid], in Plasma (PMID 34656705)
- Clomipramine inhibits the reaction [[the compound affects lactate metabolic process] which results in increased abundance of Lactic Acid], in Liver (PMID 37217012)
- the compound affects lactate metabolic process, in Liver (PMID 37217012)
- [the compound affects lactate metabolic process] which results in increased abundance of Lactic Acid, in Liver (PMID 37217012)
- [Streptozocin co-treated with the compound] affects lactate metabolic process, in Plasma (PMID 34656705)
- [[Streptozocin co-treated with the compound] affects lactate metabolic process] which results in increased abundance of Lactic Acid, in Plasma (PMID 34656705)
- the compound affects L-ascorbic acid metabolic process, in Liver (PMID 22627169)
- [the compound affects L-ascorbic acid metabolic process] which results in decreased abundance of Ascorbic Acid, in Liver (PMID 22627169)
- Metformin inhibits the reaction [the compound affects L-ascorbic acid metabolic process], in Liver (PMID 22627169)
- Metformin inhibits the reaction [[the compound affects L-ascorbic acid metabolic process] which results in decreased abundance of Ascorbic Acid], in Liver (PMID 22627169)
- Resveratrol inhibits the reaction [the compound affects L-ascorbic acid metabolic process], in Liver (PMID 22627169)
- Resveratrol inhibits the reaction [[the compound affects L-ascorbic acid metabolic process] which results in decreased abundance of Ascorbic Acid], in Liver (PMID 22627169)
- the compound results in increased L-aspartate:2-oxoglutarate aminotransferase activity, in Serum (PMID 33118400)
- the compound affects learning (PMID 36049592)
- bisphenol A diglycidyl ether inhibits the reaction [caryophyllene inhibits the reaction [[Dietary Fats co-treated with the compound] results in increased leukocyte migration involved in inflammatory response]], in Aorta (PMID 30343038)
- caryophyllene inhibits the reaction [[Dietary Fats co-treated with the compound] results in increased leukocyte migration involved in inflammatory response], in Aorta (PMID 30343038)
- [Dietary Fats co-treated with the compound] results in increased leukocyte migration involved in inflammatory response, in Aorta (PMID 30343038)
- the compound results in increased leukocyte migration involved in inflammatory response, in Kidney, Extracellular Fluid (PMID 22426011)
- the compound results in increased leukocyte migration involved in inflammatory response, in Liver (PMID 33118400)
- iodopravadoline inhibits the reaction [caryophyllene inhibits the reaction [[Dietary Fats co-treated with the compound] results in increased leukocyte migration involved in inflammatory response]], in Aorta (PMID 30343038)
- Pioglitazone inhibits the reaction [[Dietary Fats co-treated with the compound] results in increased leukocyte migration involved in inflammatory response], in Aorta (PMID 30343038)
- TNF protein affects the reaction [the compound results in increased leukocyte migration involved in inflammatory response], in Liver (PMID 33118400)
- the compound results in decreased lipid biosynthetic process, in Epididymis, Adipose Tissue (PMID 3553468)
- Acetates inhibits the reaction [[[Streptozocin co-treated with the compound] affects lipid catabolic process] which results in increased abundance of Malondialdehyde], in Plasma (PMID 34656705)
- Acetates inhibits the reaction [[[Streptozocin co-treated with the compound] affects lipid catabolic process] which results in increased abundance of Malondialdehyde], in Hypothalamus (PMID 34656705)
- Acetates inhibits the reaction [[[Streptozocin co-treated with the compound] affects lipid catabolic process] which results in increased abundance of Malondialdehyde], in Pituitary Gland (PMID 34656705)
- Acetates inhibits the reaction [[[Streptozocin co-treated with the compound] affects lipid catabolic process] which results in increased abundance of Malondialdehyde], in Ovary (PMID 34656705)
- [Atorvastatin co-treated with dapagliflozin] inhibits the reaction [[[the compound co-treated with Dietary Fats] affects lipid catabolic process] which results in increased abundance of 4-hydroxy-2-nonenal], in Kidney (PMID 32259528)
- [Atorvastatin co-treated with dapagliflozin] inhibits the reaction [[[the compound co-treated with Dietary Fats] affects lipid catabolic process] which results in increased abundance of Malondialdehyde], in Kidney (PMID 32259528)
- Atorvastatin inhibits the reaction [[[the compound co-treated with Dietary Fats] affects lipid catabolic process] which results in increased abundance of Malondialdehyde], in Kidney (PMID 32259528)
- caryophyllene inhibits the reaction [[Dietary Fats co-treated with the compound] results in increased lipid catabolic process], in Aorta (PMID 30343038)
- dapagliflozin inhibits the reaction [[[the compound co-treated with Dietary Fats] affects lipid catabolic process] which results in increased abundance of 4-hydroxy-2-nonenal], in Kidney (PMID 32259528)
- dapagliflozin inhibits the reaction [[[the compound co-treated with Dietary Fats] affects lipid catabolic process] which results in increased abundance of Malondialdehyde], in Kidney (PMID 32259528)
- [Dietary Fats co-treated with the compound] results in increased lipid catabolic process, in Kidney (PMID 26327248)
- [Dietary Fats co-treated with the compound] results in increased lipid catabolic process, in Liver (PMID 26327248)
- [Dietary Fats co-treated with the compound] results in increased lipid catabolic process, in Aorta (PMID 30343038)
- [the compound co-treated with Dietary Fats] affects lipid catabolic process, in Kidney (PMID 32259528)
- [[the compound co-treated with Dietary Fats] affects lipid catabolic process] which results in increased abundance of 4-hydroxy-2-nonenal, in Kidney (PMID 32259528)
- [[the compound co-treated with Dietary Fats] affects lipid catabolic process] which results in increased abundance of Malondialdehyde, in Kidney (PMID 32259528)
- the compound results in increased lipid catabolic process, in Liver (PMID 25882089)
- the compound results in increased lipid catabolic process, in Kidney (PMID 26358169)
- iodopravadoline inhibits the reaction [caryophyllene inhibits the reaction [[Dietary Fats co-treated with the compound] results in increased lipid catabolic process]], in Aorta (PMID 30343038)
- Pioglitazone inhibits the reaction [[Dietary Fats co-treated with the compound] results in increased lipid catabolic process], in Aorta (PMID 30343038)
- [Propylthiouracil co-treated with the compound] results in increased lipid catabolic process, in Liver (PMID 25882089)
- [Streptozocin co-treated with the compound] affects lipid catabolic process, in Plasma (PMID 34656705)
- [Streptozocin co-treated with the compound] affects lipid catabolic process, in Hypothalamus (PMID 34656705)
- [Streptozocin co-treated with the compound] affects lipid catabolic process, in Pituitary Gland (PMID 34656705)
- [Streptozocin co-treated with the compound] affects lipid catabolic process, in Ovary (PMID 34656705)
- [[Streptozocin co-treated with the compound] affects lipid catabolic process] which results in increased abundance of Malondialdehyde, in Plasma (PMID 34656705)
- [[Streptozocin co-treated with the compound] affects lipid catabolic process] which results in increased abundance of Malondialdehyde, in Hypothalamus (PMID 34656705)
- [[Streptozocin co-treated with the compound] affects lipid catabolic process] which results in increased abundance of Malondialdehyde, in Pituitary Gland (PMID 34656705)
- [[Streptozocin co-treated with the compound] affects lipid catabolic process] which results in increased abundance of Malondialdehyde, in Ovary (PMID 34656705)
- tributylhexadecylphosphonium bromide inhibits the reaction [the compound results in increased lipid catabolic process], in Kidney (PMID 26358169)

Compound: Fructose (MeSH D005632)
